4-hydroxycinnamoyl-CoA:delphinidin-3-O-glucoside 6''-O-acyltransferase
KEGG reaction R07929

Equation:
Delphinidin 3-O-glucoside + p-Coumaroyl-CoA <=> Delphinidin 3-(6-p-coumaroyl)glucoside + CoA

Compounds:
CoA (C00010, C21H36N7O16P3S)
p-Coumaroyl-CoA (C00223, C30H42N7O18P3S)
Delphinidin 3-O-glucoside (C12138, C21H21O12)
Delphinidin 3-(6-p-coumaroyl)glucoside (C16370, C30H27O14)

Substrate-product pairs:
CoA / p-Coumaroyl-CoA (RC00004)
Delphinidin 3-O-glucoside / Delphinidin 3-(6-p-coumaroyl)glucoside (RC00041)

Pathways:
Anthocyanin biosynthesis (map00942)

Enzymes:
anthocyanidin 3-O-glucoside 6''-O-acyltransferase (EC 2.3.1.215)

Orthologs:
anthocyanidin 3-O-glucoside 6''-O-acyltransferase (K21383)
